Ligand: Delta-like 3 (DLL2)
Organism: Homo sapiens

Receptors in cell-cell communication lists:
- NOTCH 1-4: listed by Kirouac 2010